Organism: Comamonadaceae
Source: RegPrecise 3
Regulator type: Transcription factor
Regulation mode: repressor
Genomes: Verminephrobacter eiseniae EF01-2 (4 genes); Leptothrix cholodnii SP-6 (5 genes)
Most common sites: TTTTTCATGGGCCAGATGATAGT, ACTATCATCTGGCCCATGAAAAA, CGTATCATTTGACGCATGAAGGC

Regulated gene orthologs, most conserved first:
- zur2 (Zinc uptake regulation protein Zur): 2 of 2 genomes (Veis_3389, Lcho_3564)
- znuC (Zinc ABC transporter, ATP-binding protein ZnuC): 2 of 2 genomes (Veis_3390, Lcho_3562)
- znuB (Zinc ABC transporter, inner membrane permease protein ZnuB): 2 of 2 genomes (Veis_3391, Lcho_3561)
- znuA (Zinc ABC transporter, periplasmic-binding protein ZnuA): 2 of 2 genomes (Veis_3392, Lcho_3560)
- Lcho_3563 (Hypothetical protein): 1 of 2 genomes (Lcho_3563)

Regulog: Zur2 - Comamonadaceae
Biological process: Zinc homeostasis
Effector: Zinc ion, (Zn2+)
Regulator family: FUR
